fur regulon
Escherichia coli str. K-12 substr. MG1655, Abasy Atlas

Regulator gene: b0683, DNA-binding transcriptional dual regulator Fur

Activated targets (18):
- b4707, ncRNA: strong evidence
- fumB (b4122), fumarase B monomer: strong evidence
- ompF (b0929), OmpF: strong evidence
- katE (b1732), catalase II: strong evidence
- katG (b3942), hydroperoxidase I: strong evidence
- zinT (b1973), cadmium-induced cadmium binding protein: strong evidence
- sdhC (b0721), succinate:quinone oxidoreductase, membrane protein SdhC: weak evidence
- ompW (b1256), OmpW, outer membrane protein: strong evidence
- ftnA (b1905), ferritin iron storage protein: strong evidence
- sdhX, ncRNA: weak evidence
- sdhA (b0723), succinate:quinone oxidoreductase, FAD binding protein: weak evidence
- sdhB (b0724), succinate:quinone oxidoreductase, iron-sulfur cluster binding protein: weak evidence
- sdhD (b0722), succinate:quinone oxidoreductase, membrane protein SdhC: weak evidence
- mntP (b1821), manganese export protein: weak evidence
- sucA (b0726), subunit of E1(0) component of 2-oxoglutarate dehydrogenase: weak evidence
- sucC (b0728), succinyl-CoA synthetase, β subunit: weak evidence
- sucB (b0727), SucB: weak evidence
- sucD (b0729), succinyl-CoA synthetase, α subunit: weak evidence

Repressed targets (108):
- aspC (b0928), AspC: strong evidence
- cyoA (b0432), cytochrome bo terminal oxidase subunit II: weak evidence
- glnD (b0167), [protein-PII] uridylyltransferase: strong evidence
- sufB (b1683), SufB component of SufBCD Fe-S cluster scaffold complex: strong evidence
- sufC (b1682), SufC component of SufBCD Fe-S cluster scaffold complex: strong evidence
- sufA (b1684), Fe-S cluster assembly, scaffold protein: strong evidence
- yjjZ (b4567), predicted protein: strong evidence
- sufD (b1681), SufD component of SufBCD Fe-S cluster scaffold complex: strong evidence
- sufE (b1679), sulfur acceptor for SufS cysteine desulfurase: strong evidence
- fecD (b4288), ferric dicitrate ABC transporter - membrane subunit: strong evidence
- fumC (b1611), fumarase C monomer: strong evidence
- sufS (b1680), L-cysteine desulfurase: strong evidence
- feoC (b3410), predicted DNA-binding transcriptional regulator: weak evidence
- gspC (b3324), putative protein secretion protein for export: strong evidence
- ybdZ (b4511), MbtH-like protein that enhances the catalytic function of EntF: strong evidence
- gspF (b3327), putative protein secretion protein for export: strong evidence
- gspG (b3328), putative protein secretion protein for export: strong evidence
- gspD (b3325), putative protein secretion protein for export: strong evidence
- gspE (b3326), putative protein secretion protein for export: strong evidence
- gspJ (b3331), putative protein secretion protein for export: strong evidence
- gspK (b3332), putative protein secretion protein for export: strong evidence
- gspH (b3329), putative protein secretion protein for export: strong evidence
- gspI (b3330), putative protein secretion protein for export: strong evidence
- gspO (b3335), leader peptidase, integral membrane protein: strong evidence
- zwf (b1852), glucose 6-phosphate-1-dehydrogenase: strong evidence
- gspM (b3334), putative protein secretion protein: strong evidence
- fhuE (b1102), ferric coprogen outer membrane porin FhuE: weak evidence
- fhuD (b0152), iron (III) hydroxamate ABC transporter - periplasmic binding protein: strong evidence
- fhuF (b4367), hydroxamate siderophore iron reductase: strong evidence
- fhuA (b0150), ferrichrome / phage / antibiotic outer membrane porin FhuA: strong evidence
- yhhY (b3441), predicted acetyltransferase: weak evidence
- fhuC (b0151), iron (III) hydroxamate ABC transporter - ATP binding subunit: strong evidence
- fhuB (b0153), iron (III) hydroxamate ABC transporter - membrane subunit: strong evidence
- flhC (b1891), FlhC: weak evidence
- cirA (b2155), outer membrane receptor involved in uptake of ferric dihyroxybenzoylserine: strong evidence
- gspL (b3333), putative protein secretion protein for export: strong evidence
- flhD (b1892), FlhD: weak evidence
- fepC (b0588), ferric enterobactin ABC transporter - ATP binding subunit: strong evidence
- fepB (b0592), ferric enterobactin ABC transporter - periplasmic binding protein: strong evidence
- fepA (b0584), ferric enterobactin / colicin B / colicin D outer membrane porin FepA: strong evidence
- fepG (b0589), ferric enterobactin ABC transporter - membrane subunit: strong evidence
- fepE (b0587), ferric enterobactin (enterochelin) transport: strong evidence
- fepD (b0590), ferric enterobactin ABC transporter - membrane subunit: strong evidence
- entA (b0596), EntA: strong evidence
- entC (b0593), isochorismate synthase 1: strong evidence
- entB (b0595), EntB monomer: strong evidence
- entE (b0594), EntE: strong evidence
- entD (b0583), phosphopantetheinyl transferase/phosphopantetheinyl transferase: strong evidence
- nrdF (b2676), NrdF: weak evidence
- entF (b0586), apo-serine activating enzyme: strong evidence
- nrdH (b2673), glutaredoxin-like protein: weak evidence
- entH (b0597), proofreading thioesterase in enterobactin biosynthesis: strong evidence
- fecE (b4287), ferric dicitrate ABC transporter - ATP binding subunit: strong evidence
- fecB (b4290), ferric dicitrate ABC transporter - periplasmic binding protein: strong evidence
- fecC (b4289), ferric dicitrate ABC transporter - membrane subunit: strong evidence
- fecA (b4291), ferric citrate outer membrane porin FecA: strong evidence
- metJ (b3938), MetJ transcriptional repressor: weak evidence
- metH (b4019), cobalamin-dependent methionine synthase: weak evidence
- fecI (b4293), RNA polymerase, sigma 19 factor: strong evidence
- rpoS (b2741), RNA polymerase, sigma S (sigma 38) factor: strong evidence
- nohA (b1548), Qin prophage; predicted packaging protein: strong evidence
- oppC (b1245), murein tripeptide ABC transporter / peptide ABC transporter - putative membrane subunit: strong evidence
- oppB (b1244), murein tripeptide ABC transporter / peptide ABC transporter - putative membrane subunit: strong evidence
- oppD (b1246), murein tripeptide ABC transporter / peptide ABC transporter - putative ATP binding subunit: strong evidence
- sodA (b3908), SodA: strong evidence
- ndh (b1109), NADH:ubiquinone oxidoreductase II: strong evidence
- fnr (b1334), FNR: strong evidence
- grcA (b2579), stress-induced alternate pyruvate formate-lyase subunit: strong evidence
- fiu (b0805), putative outer membrane receptor for iron transport: weak evidence
- b4451, ncRNA: strong evidence
- gltB (b3212), glutamate synthase, large subunit: strong evidence
- gltD (b3213), glutamate synthase, small subunit: strong evidence
- gltF (b3214), periplasmic protein: strong evidence
- purR (b1658), PurR: weak evidence
- oppF (b1247), murein tripeptide ABC transporter / peptide ABC transporter - putative ATP binding subunit: strong evidence
- nfeF, NADPH-dependent Fe(3(+))-chelate reductase: weak evidence
- garL (b3126), alpha-dehydro-beta-deoxy-D-glucarate aldolase: strong evidence
- garK (b3124), glycerate kinase I: strong evidence
- exbB (b3006), TonB energy transducing system - ExbB subunit: strong evidence
- exbD (b3005), tonB energy transducing system - ExbD subunit: strong evidence
- garR (b3125), tartronate semialdehyde reductase: strong evidence
- garP (b3127), galactarate / glucarate / glycerate transporter GarP: strong evidence
- fes (b0585), enterochelin esterase: strong evidence
- hmp (b2552), nitric oxide dioxygenase: weak evidence
- fur (b0683), Fur: strong evidence
- ydfN (b1547), Qin prophage; predicted side tail fibre assembly protein: strong evidence
- gnd (b2029), Gnd: strong evidence
- ygaC (b2671), predicted protein: weak evidence
- rcnB (b2107), periplasmic protein involved in nickel/cobalt efflux: weak evidence
- rcnA (b2106), Ni2+ / Co2+ efflux transporter: weak evidence
- soxR (b4063), SoxR DNA-binding transcriptional dual regulator: strong evidence
- soxS (b4062), SoxS DNA-binding transcriptional dual regulator: strong evidence
- cyoC (b0430), cytochrome bo terminal oxidase subunit III: weak evidence
- cyoE (b0428), heme O synthase: weak evidence
- mntH (b2392), Mn2+ / Fe2+: H+ symporter MntH: weak evidence
- cyoB (b0431), cytochrome bo terminal oxidase subunit I: weak evidence
- cyoD (b0429), cytochrome bo terminal oxidase subunit IV: weak evidence
- feoB (b3409), Fe2+ transporter FeoB: weak evidence
- feoA (b3408), ferrous iron transport protein A: weak evidence
- b3123, ncRNA: strong evidence
- nac (b1988), Nac DNA-binding transcriptional dual regulator: strong evidence
- gpmA (b0755), 2,3-bisphosphoglycerate-dependent phosphoglycerate mutase monomer: strong evidence
- fecR (b4292), regulator for fec operon, periplasmic: strong evidence
- pyrC (b1062), PyrC: strong evidence
- nrdE (b2675), NrdE: weak evidence
- nrdI (b2674), flavodoxin involved in dimanganese-tyrosyl radical cofactor maintenance for ribonucleotide reductase: weak evidence
- tfaQ (b1546), Qin prophage; predicted tail fibre assembly protein: strong evidence
- oppA (b1243), peptide ABC transporter - periplasmic binding protein: strong evidence

Targets with both effects (6):
- entS (b0591), enterobactin efflux transporter EntS: strong evidence
- amtB (b0451), AmtB: strong evidence
- tonB (b1252), TonB energy transducing system - TonB subunit: strong evidence
- gdhA (b1761), GdhA: strong evidence
- glnK (b0450), GlnK: strong evidence
- lpd (b0116), E3 monomer: strong evidence
